Left side:
- S-ethyl-L-cysteine [S-ethyl-L-cysteine zwitterion]: CHEBI:156145; formula C5H11NO2S, charge 0; SMILES CCSC[C@H]([NH3+])C(=O)[O-]
- H2O [water]: CHEBI:15377; formula H2O, charge 0; SMILES O
Right side:
- ethanethiol: CHEBI:46511; formula C2H6S, charge 0; SMILES CCS
- pyruvate: CHEBI:15361; formula C3H3O3, charge -1; SMILES CC(=O)C(=O)[O-]
- NH4(+) [ammonium]: CHEBI:28938; formula H4N, charge 1; SMILES [NH4+]
Reaction SMILES (left to right): CCSC[C@H]([NH3+])C(=O)[O-].[H]O[H]>>CCS.CC(=O)C(=O)[O-].[H][N+]([H])([H])[H]
Status: approved, chemically balanced.

Enzymes curated in Swiss-Prot (1 proteins, 1 organisms):
- Corynebacterium striatum: metC, Cysteine-S-conjugate beta-lyase (Q64HC5; physiological direction left-to-right; experimental; PMID:17191898)

Literature: PMID:17191898

These participants make up RHEA:64760: S-ethyl-L-cysteine + H2O = ethanethiol + pyruvate + NH4(+)
Gene Ontology function: GO:0047804 cysteine-S-conjugate beta-lyase activity
Cross-references: MetaCyc RXN-19562
Comment: Multi-step reaction: RHEA:64784 + RHEA:40667 + RHEA:40671
Specific form of: an S-alkyl-L-cysteine + H2O = an alkyl thiol + pyruvate + NH4(+) (RHEA:22424)
